EC 4.2.2.28: alpha-L-rhamnosyl-(1->4)-beta-D-glucuronate lyase

Other names: L-rhamnose-alpha-1,4-D-glucuronate lyase
Class: Lyases (EC 4.-.-.-) > Carbon-oxygen lyases (EC 4.2.-.-) > Acting on polysaccharides (EC 4.2.2.-)
Reaction catalysed:
- alpha-L-rhamnosyl-(1->4)-D-glucuronate = 4-deoxy-L-threo-hex-4-enopyranuronate + L-rhamnopyranose
Rhea reactions: an alpha-L-rhamnosyl-(1->4)-beta-D-glucuronide = a 4-deoxy-alpha-L-threo-hex-4-enopyranuronoside + L-rhamnopyranose (RHEA:78747); alpha-L-rhamnosyl-(1->4)-D-glucuronate = 4-deoxy-L-threo-hex-4-enopyranuronate + L-rhamnopyranose (RHEA:78755)
Comments:
- The enzyme, characterized from the phytopathogenic fungus Fusarium oxysporum, removes the rhamnosyl residue from alpha-L-rhamnosyl-(1->4)-beta-D-glucuronate or (with lower activity) from oligosaccharides that contain this motif at the non-reducing end, leaving an unsaturated glucuronate residue.
- Among its natural substrates is the type II arabinogalactan component of gum arabic.

Swiss-Prot proteins (2 in 2 organisms):
- Fusarium oxysporum (Fusarium vascular wilt): rham1 (A0A8D5PZ14)
- Gibberella fujikuroi (strain CBS 195.34 / IMI 58289 / NRRL A-6831) (Bakanae and foot rot disease fungus) (Fusarium fujikuroi): rham1 (S0DZH9)
